Elacridar
Mus musculus, Comparative Toxicogenomics Database, MeSH C083501

Elacridar results in decreased activity of protein:
- Abcb1a (PMID 10562306)

Interactions in context:
- Elacridar inhibits the reaction [ABCG2 protein results in decreased export of abacavir] (PMID 17437964)
- Elacridar inhibits the reaction [ABCG2 protein results in decreased export of Zidovudine] (PMID 17437964)
- Elacridar inhibits the reaction [ABCG2 protein results in increased export of abacavir] (PMID 19056916)
- Elacridar inhibits the reaction [ABCG2 protein results in increased export of Imatinib Mesylate] (PMID 19056916)
- Elacridar inhibits the reaction [ABCG2 protein results in increased export of Prazosin] (PMID 19056916)
- Elacridar inhibits the reaction [ABCG2 protein results in increased export of Zidovudine] (PMID 19056916)
- Elacridar affects the reaction [SLCO1A4 protein affects the transport of Digoxin] (PMID 19833843)
